Curated chemical-gene interactions, Comparative Toxicogenomics Database (part 17 of 20)
Organism: Mus musculus

- [Air Pollutants results in increased abundance of [Ozone co-treated with the compound]] which results in increased expression of SIRPB1C mRNA (PMID 34911549)
- [Air Pollutants results in increased abundance of the compound] which results in increased expression of SIRPB1C mRNA (PMID 34911549)
- [Air Pollutants results in increased abundance of [Ozone co-treated with the compound]] which results in increased expression of SIVA1 mRNA (PMID 34911549)
- [Air Pollutants results in increased abundance of [Ozone co-treated with the compound]] which results in increased expression of SKA2 mRNA (PMID 34911549)
- [Air Pollutants results in increased abundance of [Ozone co-treated with the compound]] which results in increased expression of SKA3 mRNA (PMID 34911549)
- [Air Pollutants results in increased abundance of [Ozone co-treated with the compound]] which results in decreased expression of SKAP1 mRNA (PMID 34911549)
- [Air Pollutants results in increased abundance of [Ozone co-treated with the compound]] which results in decreased expression of SKIC3 mRNA (PMID 34911549)
- [Air Pollutants results in increased abundance of [Ozone co-treated with the compound]] which results in decreased expression of SKINT3 mRNA (PMID 34911549)
- [Air Pollutants results in increased abundance of [Ozone co-treated with the compound]] which results in increased expression of SKP2 mRNA (PMID 34911549)
- [Air Pollutants results in increased abundance of the compound] which results in increased expression of SLA mRNA (PMID 34911549)
- [Air Pollutants results in increased abundance of [Ozone co-treated with the compound]] which results in decreased expression of SLAMF7 mRNA (PMID 34911549)
- [Air Pollutants results in increased abundance of [Ozone co-treated with the compound]] which results in increased expression of SLBP mRNA (PMID 34911549)
- [Air Pollutants results in increased abundance of [Ozone co-treated with the compound]] which results in decreased expression of SLC10A6 mRNA (PMID 34911549)
- [Air Pollutants results in increased abundance of the compound] which results in decreased expression of SLC10A6 mRNA (PMID 34911549)
- [Air Pollutants results in increased abundance of [Ozone co-treated with the compound]] which results in decreased expression of SLC13A3 mRNA (PMID 34911549)
- [the compound results in increased abundance of Particulate Matter] which results in decreased expression of SLC13A3 mRNA (PMID 37981204)
- [Air Pollutants results in increased abundance of [Ozone co-treated with the compound]] which results in decreased expression of SLC13A4 mRNA (PMID 34911549)
- [Air Pollutants results in increased abundance of [Ozone co-treated with the compound]] which results in increased expression of SLC16A12 mRNA (PMID 34911549)
- [Air Pollutants results in increased abundance of the compound] which results in increased expression of SLC16A3 mRNA (PMID 34911549)
- [Air Pollutants results in increased abundance of [Ozone co-treated with the compound]] which results in decreased expression of SLC16A9 mRNA (PMID 34911549)
- [Air Pollutants results in increased abundance of [Ozone co-treated with the compound]] which results in increased expression of SLC17A8 mRNA (PMID 34911549)
- [Air Pollutants results in increased abundance of [Ozone co-treated with the compound]] which results in decreased expression of SLC19A3 mRNA (PMID 34911549)
- [Air Pollutants results in increased abundance of [Ozone co-treated with the compound]] which results in decreased expression of SLC1A3 mRNA (PMID 34911549)
- [Air Pollutants results in increased abundance of [Ozone co-treated with the compound]] which results in decreased expression of SLC22A14 mRNA (PMID 34911549)
- [Air Pollutants results in increased abundance of [Ozone co-treated with the compound]] which results in decreased expression of SLC22A3 mRNA (PMID 34911549)
- [Air Pollutants results in increased abundance of [Ozone co-treated with the compound]] which results in increased expression of SLC25A13 mRNA (PMID 34911549)
- [Air Pollutants results in increased abundance of [Ozone co-treated with the compound]] which results in decreased expression of SLC25A29 mRNA (PMID 34911549)
- [Air Pollutants results in increased abundance of [Ozone co-treated with the compound]] which results in decreased expression of SLC25A37 mRNA (PMID 34911549)
- [Air Pollutants results in increased abundance of the compound] which results in increased expression of SLC25A37 mRNA (PMID 34911549)
- [Air Pollutants results in increased abundance of [Ozone co-treated with the compound]] which results in decreased expression of SLC25A42 mRNA (PMID 34911549)
- [Air Pollutants results in increased abundance of [Ozone co-treated with the compound]] which results in increased expression of SLC26A4 mRNA (PMID 34911549)
- [Air Pollutants results in increased abundance of [Ozone co-treated with the compound]] which results in decreased expression of SLC27A3 mRNA (PMID 34911549)
- [Air Pollutants results in increased abundance of [Ozone co-treated with the compound]] which results in decreased expression of SLC28A2 mRNA (PMID 34911549)
- [Air Pollutants results in increased abundance of [Ozone co-treated with the compound]] which results in decreased expression of SLC29A1 mRNA (PMID 34911549)
- [Air Pollutants results in increased abundance of the compound] which results in increased expression of SLC29A3 mRNA (PMID 34911549)
- [Air Pollutants results in increased abundance of the compound] which results in increased expression of SLC2A3 mRNA (PMID 34911549)
- [Air Pollutants results in increased abundance of the compound] which results in increased expression of SLC2A6 mRNA (PMID 34911549)
- [Air Pollutants results in increased abundance of [Ozone co-treated with the compound]] which results in decreased expression of SLC2A9 mRNA (PMID 34911549)
- [Air Pollutants results in increased abundance of [Ozone co-treated with the compound]] which results in decreased expression of SLC36A2 mRNA (PMID 34911549)
- [Air Pollutants results in increased abundance of [Ozone co-treated with the compound]] which results in decreased expression of SLC38A5 mRNA (PMID 34911549)
- [Air Pollutants results in increased abundance of [Ozone co-treated with the compound]] which results in increased expression of SLC39A11 mRNA (PMID 34911549)
- [Air Pollutants results in increased abundance of [Ozone co-treated with the compound]] which results in increased expression of SLC39A2 mRNA (PMID 34911549)
- [Air Pollutants results in increased abundance of the compound] which results in increased expression of SLC39A2 mRNA (PMID 34911549)
- [Air Pollutants results in increased abundance of the compound] which results in increased expression of SLC40A1 mRNA (PMID 34911549)
- [Air Pollutants results in increased abundance of [Ozone co-treated with the compound]] which results in decreased expression of SLC43A3 mRNA (PMID 34911549)
- [Air Pollutants results in increased abundance of [Ozone co-treated with the compound]] which results in increased expression of SLC47A2 mRNA (PMID 34911549)
- [Air Pollutants results in increased abundance of [Ozone co-treated with the compound]] which results in decreased expression of SLC4A1 mRNA (PMID 34911549)
- [Air Pollutants results in increased abundance of the compound] which results in increased expression of SLC4A1 mRNA (PMID 34911549)
- [Air Pollutants results in increased abundance of [Ozone co-treated with the compound]] which results in decreased expression of SLC4A5 mRNA (PMID 34911549)
- [Air Pollutants results in increased abundance of the compound] which results in decreased expression of SLC4A8 mRNA (PMID 34911549)
- [Air Pollutants results in increased abundance of [Ozone co-treated with the compound]] which results in increased expression of SLC5A1 mRNA (PMID 34911549)
- [Air Pollutants results in increased abundance of [Ozone co-treated with the compound]] which results in decreased expression of SLC5A12 mRNA (PMID 34911549)
- [Air Pollutants results in increased abundance of [Ozone co-treated with the compound]] which results in increased expression of SLC6A14 mRNA (PMID 34911549)
- [Air Pollutants results in increased abundance of [Ozone co-treated with the compound]] which results in decreased expression of SLC6A2 mRNA (PMID 34911549)
- [Air Pollutants results in increased abundance of [Ozone co-treated with the compound]] which results in decreased expression of SLC6A20A mRNA (PMID 34911549)
- [Air Pollutants results in increased abundance of [Ozone co-treated with the compound]] which results in decreased expression of SLC6A9 mRNA (PMID 34911549)
- [Air Pollutants results in increased abundance of [Ozone co-treated with the compound]] which results in decreased expression of SLC7A10 mRNA (PMID 34911549)
- [Air Pollutants results in increased abundance of [Ozone co-treated with the compound]] which results in increased expression of SLC7A14 mRNA (PMID 34911549)
- [Air Pollutants results in increased abundance of [Ozone co-treated with the compound]] which results in increased expression of SLC7A5 mRNA (PMID 34911549)
- [Air Pollutants results in increased abundance of [Ozone co-treated with the compound]] which results in increased expression of SLC7A6 mRNA (PMID 34911549)
- [Air Pollutants results in increased abundance of the compound] which results in decreased expression of SLC7A7 mRNA (PMID 34911549)
- [Air Pollutants results in increased abundance of [Ozone co-treated with the compound]] which results in increased expression of SLCO1A5 mRNA (PMID 34911549)
- [Air Pollutants results in increased abundance of [Ozone co-treated with the compound]] which results in decreased expression of SLCO2B1 mRNA (PMID 34911549)
- [Air Pollutants results in increased abundance of [Ozone co-treated with the compound]] which results in decreased expression of SLCO5A1 mRNA (PMID 34911549)
- [Air Pollutants results in increased abundance of [Ozone co-treated with the compound]] which results in increased expression of SLF1 mRNA (PMID 34911549)
- [Air Pollutants results in increased abundance of [Ozone co-treated with the compound]] which results in decreased expression of SLFN1 mRNA (PMID 34911549)
- [Air Pollutants results in increased abundance of the compound] which results in increased expression of SLFN1 mRNA (PMID 34911549)
- [Air Pollutants results in increased abundance of [Ozone co-treated with the compound]] which results in decreased expression of SLFN2 mRNA (PMID 34911549)
- [Air Pollutants results in increased abundance of the compound] which results in increased expression of SLFN2 mRNA (PMID 34911549)
- [Air Pollutants results in increased abundance of [Ozone co-treated with the compound]] which results in decreased expression of SLFN4 mRNA (PMID 34911549)
- [Air Pollutants results in increased abundance of the compound] which results in increased expression of SLFN4 mRNA (PMID 34911549)
- [Air Pollutants results in increased abundance of [Ozone co-treated with the compound]] which results in decreased expression of SLFN5 mRNA (PMID 34911549)
- [Air Pollutants results in increased abundance of [Ozone co-treated with the compound]] which results in decreased expression of SLFN8 mRNA (PMID 34911549)
- [Air Pollutants results in increased abundance of [Ozone co-treated with the compound]] which results in increased expression of SLFN9 mRNA (PMID 34911549)
- [Air Pollutants results in increased abundance of [Ozone co-treated with the compound]] which results in increased expression of SLIRP mRNA (PMID 34911549)
- [Air Pollutants results in increased abundance of [Ozone co-treated with the compound]] which results in decreased expression of SLIT3 mRNA (PMID 34911549)
- [Air Pollutants results in increased abundance of [Ozone co-treated with the compound]] which results in increased expression of SLPI mRNA (PMID 34911549)
- [Air Pollutants results in increased abundance of the compound] which results in increased expression of SLPI mRNA (PMID 34911549)
- [Air Pollutants results in increased abundance of [Ozone co-treated with the compound]] which results in increased expression of SLX4IP mRNA (PMID 34911549)
- [Air Pollutants results in increased abundance of [Ozone co-treated with the compound]] which results in decreased expression of SMAD6 mRNA (PMID 34911549)
- [Air Pollutants results in increased abundance of [Ozone co-treated with the compound]] which results in decreased expression of SMAD7 mRNA (PMID 34911549)
- [Air Pollutants results in increased abundance of [Ozone co-treated with the compound]] which results in decreased expression of SMAD9 mRNA (PMID 34911549)
- [Air Pollutants results in increased abundance of [Ozone co-treated with the compound]] which results in increased expression of SMBD1 mRNA (PMID 34911549)
- [Air Pollutants results in increased abundance of [Ozone co-treated with the compound]] which results in increased expression of SMC2 mRNA (PMID 34911549)
- [Air Pollutants results in increased abundance of [Ozone co-treated with the compound]] which results in increased expression of SMC4 mRNA (PMID 34911549)
- [Air Pollutants results in increased abundance of [Ozone co-treated with the compound]] which results in decreased expression of SMG7 mRNA (PMID 34911549)
- [Air Pollutants results in increased abundance of [Ozone co-treated with the compound]] which affects the expression of SMIM24 mRNA (PMID 34911549)
- [Air Pollutants results in increased abundance of [Ozone co-treated with the compound]] which results in increased expression of SMIM33 mRNA (PMID 34911549)
- [Air Pollutants results in increased abundance of [Ozone co-treated with the compound]] which results in increased expression of SMIM8 mRNA (PMID 34911549)
- [Air Pollutants results in increased abundance of [Ozone co-treated with the compound]] which results in increased expression of SMYD4 mRNA (PMID 34911549)
- [Air Pollutants results in increased abundance of [Ozone co-treated with the compound]] which results in increased expression of SNAI1 mRNA (PMID 34911549)
- [Air Pollutants results in increased abundance of [Ozone co-treated with the compound]] which results in decreased expression of SNAI2 mRNA (PMID 34911549)
- [Air Pollutants results in increased abundance of [Ozone co-treated with the compound]] which results in decreased expression of SNCA mRNA (PMID 34911549)
- [Air Pollutants results in increased abundance of the compound] which results in increased expression of SNCA mRNA (PMID 34911549)
- [Air Pollutants results in increased abundance of [Ozone co-treated with the compound]] which results in decreased expression of SNED1 mRNA (PMID 34911549)
- [Air Pollutants results in increased abundance of [Ozone co-treated with the compound]] which results in decreased expression of SNRK mRNA (PMID 34911549)
- [Air Pollutants results in increased abundance of [Ozone co-treated with the compound]] which results in increased expression of SNRNP25 mRNA (PMID 34911549)
- [Air Pollutants results in increased abundance of [Ozone co-treated with the compound]] which results in increased expression of SNRNP35 mRNA (PMID 34911549)
- [Air Pollutants results in increased abundance of [Ozone co-treated with the compound]] which results in increased expression of SNRPC mRNA (PMID 34911549)
- [Air Pollutants results in increased abundance of [Ozone co-treated with the compound]] which results in increased expression of SNRPD1 mRNA (PMID 34911549)
- [Air Pollutants results in increased abundance of [Ozone co-treated with the compound]] which results in increased expression of SNRPD2 mRNA (PMID 34911549)
- [Air Pollutants results in increased abundance of [Ozone co-treated with the compound]] which results in increased expression of SNRPE mRNA (PMID 34911549)
- [Air Pollutants results in increased abundance of [Ozone co-treated with the compound]] which results in increased expression of SNRPF mRNA (PMID 34911549)
- [Air Pollutants results in increased abundance of [Ozone co-treated with the compound]] which results in increased expression of SNRPG mRNA (PMID 34911549)
- [Air Pollutants results in increased abundance of the compound] which results in decreased expression of SNX15 mRNA (PMID 34911549)
- [Air Pollutants results in increased abundance of [Ozone co-treated with the compound]] which results in decreased expression of SNX20 mRNA (PMID 34911549)
- [Air Pollutants results in increased abundance of [Ozone co-treated with the compound]] which results in decreased expression of SNX21 mRNA (PMID 34911549)
- [Air Pollutants results in increased abundance of [Ozone co-treated with the compound]] which results in increased expression of SNX7 mRNA (PMID 34911549)
- [Air Pollutants results in increased abundance of [Ozone co-treated with the compound]] which results in increased expression of SOCS3 mRNA (PMID 34911549)
- [Air Pollutants results in increased abundance of [Ozone co-treated with the compound]] which results in decreased expression of SOD3 mRNA (PMID 34911549)
- [Air Pollutants results in increased abundance of [Ozone co-treated with the compound]] which results in increased expression of SORCS2 mRNA (PMID 34911549)
- [Air Pollutants results in increased abundance of [Ozone co-treated with the compound]] which results in decreased expression of SORT1 mRNA (PMID 34911549)
- [Air Pollutants results in increased abundance of [Ozone co-treated with the compound]] which results in decreased expression of SOX11 mRNA (PMID 34911549)
- [Air Pollutants results in increased abundance of [Ozone co-treated with the compound]] which results in decreased expression of SOX13 mRNA (PMID 34911549)
- [Air Pollutants results in increased abundance of [Ozone co-treated with the compound]] which results in decreased expression of SOX17 mRNA (PMID 34911549)
- [Air Pollutants results in increased abundance of [Ozone co-treated with the compound]] which results in decreased expression of SOX18 mRNA (PMID 34911549)
- [Air Pollutants results in increased abundance of [Ozone co-treated with the compound]] which results in increased expression of SOX2 mRNA (PMID 34911549)
- [Air Pollutants results in increased abundance of [Ozone co-treated with the compound]] which results in increased expression of SOX4 mRNA (PMID 34911549)
- [Air Pollutants results in increased abundance of [Ozone co-treated with the compound]] which results in increased expression of SOX6 mRNA (PMID 34911549)
- [Air Pollutants results in increased abundance of the compound] which results in increased expression of SOX6 mRNA (PMID 34911549)
- [Air Pollutants results in increased abundance of [Ozone co-treated with the compound]] which results in decreased expression of SOX7 mRNA (PMID 34911549)
- [Air Pollutants results in increased abundance of [Ozone co-treated with the compound]] which results in increased expression of SOX9 mRNA (PMID 34911549)
- [Air Pollutants results in increased abundance of [Ozone co-treated with the compound]] which results in decreased expression of SP100 mRNA (PMID 34911549)
- [Air Pollutants results in increased abundance of [Ozone co-treated with the compound]] which results in decreased expression of SP110 mRNA (PMID 34911549)
- [Air Pollutants results in increased abundance of [Ozone co-treated with the compound]] which results in decreased expression of SP140 mRNA (PMID 34911549)
- [Air Pollutants results in increased abundance of [Ozone co-treated with the compound]] which results in decreased expression of SP4 mRNA (PMID 34911549)
- [Air Pollutants results in increased abundance of [Ozone co-treated with the compound]] which results in increased expression of SPA17 mRNA (PMID 34911549)
- [Air Pollutants results in increased abundance of [Ozone co-treated with the compound]] which results in decreased expression of SPAG11B mRNA (PMID 34911549)
- [Air Pollutants results in increased abundance of [Ozone co-treated with the compound]] which results in increased expression of SPAG5 mRNA (PMID 34911549)
- [Air Pollutants results in increased abundance of [Ozone co-treated with the compound]] which results in increased expression of SPAG8 mRNA (PMID 34911549)
- [Air Pollutants results in increased abundance of [Ozone co-treated with the compound]] which results in decreased expression of SPART mRNA (PMID 34911549)
- [Air Pollutants results in increased abundance of [Ozone co-treated with the compound]] which results in increased expression of SPATA24 mRNA (PMID 34911549)
- [Air Pollutants results in increased abundance of [Ozone co-treated with the compound]] which results in increased expression of SPATA7 mRNA (PMID 34911549)
- [Air Pollutants results in increased abundance of [Ozone co-treated with the compound]] which results in increased expression of SPC24 mRNA (PMID 34911549)
- [Air Pollutants results in increased abundance of [Ozone co-treated with the compound]] which results in increased expression of SPC25 mRNA (PMID 34911549)
- [Air Pollutants results in increased abundance of [Ozone co-treated with the compound]] which results in decreased expression of SPCS2 mRNA (PMID 34911549)
- [Air Pollutants results in increased abundance of [Ozone co-treated with the compound]] which results in increased expression of SPDL1 mRNA (PMID 34911549)
- [Air Pollutants results in increased abundance of [Ozone co-treated with the compound]] which results in decreased expression of SPECC1L mRNA (PMID 34911549)
- [Air Pollutants results in increased abundance of [Ozone co-treated with the compound]] which results in increased expression of SPEER4C1 mRNA (PMID 34911549)
- [Air Pollutants results in increased abundance of [Ozone co-treated with the compound]] which results in increased expression of SPEF1L mRNA (PMID 34911549)
- [Air Pollutants results in increased abundance of [Ozone co-treated with the compound]] which affects the expression of SPHK1 mRNA (PMID 34911549)
- [Air Pollutants results in increased abundance of the compound] which results in increased expression of SPI1 mRNA (PMID 34911549)
- [Air Pollutants results in increased abundance of [Ozone co-treated with the compound]] which results in decreased expression of SPIB mRNA (PMID 34911549)
- [Air Pollutants results in increased abundance of the compound] which results in decreased expression of SPINDOC mRNA (PMID 34911549)
- [Air Pollutants results in increased abundance of [Ozone co-treated with the compound]] which results in increased expression of SPINT1 mRNA (PMID 34911549)
- [Air Pollutants results in increased abundance of [Ozone co-treated with the compound]] which results in decreased expression of SPN mRNA (PMID 34911549)
- [Air Pollutants results in increased abundance of [Ozone co-treated with the compound]] which results in decreased expression of SPON1 mRNA (PMID 34911549)
- [Air Pollutants results in increased abundance of [Ozone co-treated with the compound]] which results in increased expression of SPOUT1 mRNA (PMID 34911549)
- [Air Pollutants results in increased abundance of [Ozone co-treated with the compound]] which results in increased expression of SPP1 mRNA (PMID 34911549)
- [Air Pollutants results in increased abundance of [Ozone co-treated with the compound]] which results in decreased expression of SPPL3 mRNA (PMID 34911549)
- [Air Pollutants results in increased abundance of [Ozone co-treated with the compound]] which results in decreased expression of SPRED2 mRNA (PMID 34911549)
- [Air Pollutants results in increased abundance of [Ozone co-treated with the compound]] which results in increased expression of SPRR1A mRNA (PMID 34911549)
- [Air Pollutants results in increased abundance of [Ozone co-treated with the compound]] which results in increased expression of SPRR2A2 mRNA (PMID 34911549)
- [Air Pollutants results in increased abundance of [Ozone co-treated with the compound]] which results in decreased expression of SPTA1 mRNA (PMID 34911549)
- [Air Pollutants results in increased abundance of the compound] which results in increased expression of SPTA1 mRNA (PMID 34911549)
- [the compound results in increased abundance of Particulate Matter] which results in increased expression of SPTAN1 mRNA (PMID 37981204)
- [Air Pollutants results in increased abundance of [Ozone co-treated with the compound]] which results in decreased expression of SPTBN1 mRNA (PMID 34911549)
- [Air Pollutants results in increased abundance of [Ozone co-treated with the compound]] which results in decreased expression of SPTBN5 mRNA (PMID 34911549)
- [Air Pollutants results in increased abundance of [Ozone co-treated with the compound]] which results in increased expression of SPTLC3 mRNA (PMID 34911549)
- [Air Pollutants results in increased abundance of [Ozone co-treated with the compound]] which results in increased expression of SQLE mRNA (PMID 34911549)
- [Air Pollutants results in increased abundance of [Ozone co-treated with the compound]] which results in increased expression of SRD5A1 mRNA (PMID 34911549)
- [Air Pollutants results in increased abundance of [Ozone co-treated with the compound]] which results in increased expression of SREK1IP1 mRNA (PMID 34911549)
- [Air Pollutants results in increased abundance of the compound] which results in increased expression of SRFBP1 mRNA (PMID 34911549)
- [Air Pollutants results in increased abundance of [Ozone co-treated with the compound]] which results in increased expression of SRGAP3 mRNA (PMID 34911549)
- [Air Pollutants results in increased abundance of [Ozone co-treated with the compound]] which results in increased expression of SRM mRNA (PMID 34911549)
- [Air Pollutants results in increased abundance of [Ozone co-treated with the compound]] which results in decreased expression of SRMS mRNA (PMID 34911549)
- [Air Pollutants results in increased abundance of the compound] which results in increased expression of SRPK1 mRNA (PMID 34911549)
- [Air Pollutants results in increased abundance of [Ozone co-treated with the compound]] which results in decreased expression of SRPX2 mRNA (PMID 34911549)
- [Air Pollutants results in increased abundance of [Ozone co-treated with the compound]] which results in decreased expression of SRRM2 mRNA (PMID 34911549)
- [Air Pollutants results in increased abundance of [Ozone co-treated with the compound]] which results in increased expression of SRXN1 mRNA (PMID 34911549)
- [Air Pollutants results in increased abundance of [Ozone co-treated with the compound]] which results in decreased expression of SSH2 mRNA (PMID 34911549)
- [Air Pollutants results in increased abundance of [Ozone co-treated with the compound]] which results in increased expression of SSR4 mRNA (PMID 34911549)
- [Air Pollutants results in increased abundance of [Ozone co-treated with the compound]] which results in increased expression of SSRP1 mRNA (PMID 34911549)
- [Air Pollutants results in increased abundance of [Ozone co-treated with the compound]] which results in decreased expression of SSTR4 mRNA (PMID 34911549)
- [Air Pollutants results in increased abundance of [Ozone co-treated with the compound]] which results in increased expression of SSX2IP mRNA (PMID 34911549)
- [Air Pollutants results in increased abundance of [Ozone co-treated with the compound]] which results in increased expression of ST14 mRNA (PMID 34911549)
- [Air Pollutants results in increased abundance of [Ozone co-treated with the compound]] which results in decreased expression of ST3GAL2 mRNA (PMID 34911549)
- [Air Pollutants results in increased abundance of [Ozone co-treated with the compound]] which results in decreased expression of ST3GAL6 mRNA (PMID 34911549)
- [Air Pollutants results in increased abundance of [Ozone co-treated with the compound]] which results in decreased expression of ST6GALNAC2 mRNA (PMID 34911549)
- [Air Pollutants results in increased abundance of [Ozone co-treated with the compound]] which results in decreased expression of ST8SIA1 mRNA (PMID 34911549)
- [Air Pollutants results in increased abundance of [Ozone co-treated with the compound]] which results in decreased expression of ST8SIA2 mRNA (PMID 34911549)
- [Air Pollutants results in increased abundance of [Ozone co-treated with the compound]] which results in decreased expression of ST8SIA4 mRNA (PMID 34911549)
- [Air Pollutants results in increased abundance of [Ozone co-treated with the compound]] which results in increased expression of ST8SIA6 mRNA (PMID 34911549)
- [Air Pollutants results in increased abundance of the compound] which results in decreased expression of STAP2 mRNA (PMID 34911549)
- [Air Pollutants results in increased abundance of [Ozone co-treated with the compound]] which results in decreased expression of STAR mRNA (PMID 34911549)
- [Air Pollutants results in increased abundance of [Ozone co-treated with the compound]] which results in decreased expression of STARD13 mRNA (PMID 34911549)
- [Air Pollutants results in increased abundance of [Ozone co-treated with the compound]] which results in decreased expression of STARD8 mRNA (PMID 34911549)
- [Air Pollutants results in increased abundance of [Ozone co-treated with the compound]] which results in decreased expression of STARD9 mRNA (PMID 34911549)
- [Air Pollutants results in increased abundance of the compound] which results in decreased expression of STARD9 mRNA (PMID 34911549)
- [Air Pollutants results in increased abundance of [Ozone co-treated with the compound]] which results in decreased expression of STAT1 mRNA (PMID 34911549)
- [Air Pollutants results in increased abundance of [Ozone co-treated with the compound]] which results in decreased expression of STAT4 mRNA (PMID 34911549)

Compound: Soot (MeSH D053260)
